Carvedilol
Gerbillinae, Comparative Toxicogenomics Database, MeSH D000077261

Effects on cell and tissue processes:
- Carvedilol results in decreased membrane lipid catabolic process, in CA1 Region, Hippocampal, Neurons (PMID 1440712)
